MNXR198747: reaction in the MetaNetX namespace

Reaction: FMNH2 (MNXM1107623) + EDTA (MNXM155656) + O2 (MNXM735438) = FMN (MNXM1364148) + ethylenediaminetriacetate (MNXM162472) + 2 H(+) (MNXM1) + glyoxylate (MNXM69) + H2O (WATER)
Mass and charge balanced.
Compounds:
- FMNH2 (MNXM1107623; chebi:57618), C17H21N4O9P, charge -2, SMILES CC1=C(C)C=C2C(=C1)NC1=C(NC(=O)NC1=O)N2C[C@H](O)[C@H](O)[C@H](O)COP(=O)([O-])[O-]
- EDTA (MNXM155656; chebi:64755), C10H14N2O8, charge -2, SMILES O=C([O-])C[NH+](CC[NH+](CC(=O)[O-])CC(=O)[O-])CC(=O)[O-]
- O2 (MNXM735438; chebi:15379), O2, charge 0, SMILES O=O
- FMN (MNXM1364148; chebi:58210), C17H18N4O9P, charge -3, SMILES CC1=C(C)C=C2C(=C1)N=C1C(=O)[N-]C(=O)N=C1N2C[C@H](O)[C@H](O)[C@H](O)COP(=O)([O-])[O-]
- ethylenediaminetriacetate (MNXM162472; chebi:131921), C8H12N2O6, charge -2, SMILES O=C([O-])CNCC[NH+](CC(=O)[O-])CC(=O)[O-]
- H(+) (MNXM1; mnx:PROTON), H, charge 1, SMILES [H+]
- glyoxylate (MNXM69; chebi:36655), C2HO3, charge -1, SMILES O=CC(=O)[O-]
- H2O (WATER; mnx:WATER), H2O, charge 0, SMILES [H]O[H]

The same reaction in each source database:
- MetaCyc RXN-17507: EDTA + FMNH2 + dioxygen => ethylenediaminetriacetate + glyoxylate + FMN + H2O + H+
- Rhea 49760: EDTA + FMNH2 + O2 = ethylenediaminetriacetate + FMN + glyoxylate + H2O + 2 H(+)
